Reaction: GDP-L-fucose + beta-D-Galactosyl-1,4-beta-D-glucopyranose <-> GDP + 1,4-beta-D-Galactosyl-(alpha-1,2-L-fucosyl)-D-glucopyranose (SABIO-RK)

Sus scrofa: galactoside 2-alpha-L-fucosyltransferase (EC 2.4.1.69), FUT2 (Q10982). Source: Enzymatic properties of the beta-galactoside alpha 1 leads to 2 fucosyltransferase from porcine submaxillary gland (PMID 7372640).
  GDP-L-fucose + beta-D-Galactosyl-1,4-beta-D-glucopyranose => 1,4-beta-D-Galactosyl-(alpha-1,2-L-fucosyl)-D-glucopyranose + GDP; tissue submaxillary gland; cofactor Mn2+; rate law Rapid equilibrium random; pH 6, 37 °C; Km(beta-D-Galactosyl-1,4-beta-D-glucopyranose) 0.0107 M, concentration(GDP-L-fucose) 1e-05 M, concentration(Mn2+) 0.02 M